bassianin and desmethylbassianin biosynthesis (MetaCyc pathway; reactions matched in BKMS-react)

1. S-adenosyl-L-methionine + malonyl-CoA + acetyl-CoA + NADPH + H+ + soluble [acyl-carrier protein] = 10-methyl-3-oxo-4,6,8-dodecatrienoyl-[acp] + NADP+ + coenzyme A + S-adenosyl-L-homocysteine + CO2 + H2O
   enzyme:  (EC 2.3.1)
   note: natural substrates, generic, protein
   ids: MetaCyc RXN-15894
2. S-adenosyl-L-methionine + malonyl-CoA + acetyl-CoA + soluble [acyl-carrier protein] + NADPH + H+ = 8,10-dimethyl-3-oxo-4,6,8-dodecatrienoyl-[acp] + coenzyme A + S-adenosyl-L-homocysteine + CO2 + H2O + NADP+
   enzyme:  (EC 2.3.1)
   note: natural substrates, generic, protein
   ids: MetaCyc RXN-15897
3. 10-methyl-3-oxo-4,6,8-dodecatrienoyl-[acp] + ATP + L-tyrosine = predesmethylbassianin A + AMP + diphosphate + soluble [acyl-carrier protein] + H+
   enzyme:  (EC 6.3.2)
   note: natural substrates, generic, protein
   ids: MetaCyc RXN-15895
4. 8,10-dimethyl-3-oxo-4,6,8-dodecatrienoyl-[acp] + ATP + L-tyrosine = prebassianin A + AMP + diphosphate + soluble [acyl-carrier protein] + H+
   enzyme:  (EC 6.3.2)
   note: natural substrates, generic, protein
   ids: MetaCyc RXN-15898
5. predesmethylbassianin A = desmethylbassianin
   enzyme: no enzyme assigned
   note: natural substrates
   ids: MetaCyc RXN-15896
6. prebassianin A = bassianin
   enzyme: no enzyme assigned
   note: natural substrates
   ids: MetaCyc RXN-15899
Gene names in square brackets are Swiss-Prot proteins with that EC number.